EC 1.14.13.37: methyltetrahydroprotoberberine 14-monooxygenase (BRENDA)
Synonyms: (S)-cis-N-methyltetrahydroprotoberberine-14-hydroxylase, methyltetrahydroprotoberberine 14-hydroxylase, oxygenase, (S)-cis-N-methyltetrahydroberberine 14-mono-